# hsa-miR-6773-5p

Organism: Homo sapiens
Source: miRTarBase
Content: experimentally tested microRNA to target interactions; genes are those of the organism named

Weak evidence from HITS-CLIP, PMID 19536157 (7):
- SRSF10 (serine and arginine rich splicing factor 10)
- MFRP (membrane frizzled-related protein)
- CDC42EP4 (CDC42 effector protein 4)
- ACVRL1 (activin A receptor like type 1)
- CHCHD4 (coiled-coil-helix-coiled-coil-helix domain containing 4)
- ZDHHC8 (zDHHC palmitoyltransferase 8)
- PSMF1 (proteasome inhibitor subunit 1)

Weak evidence from HITS-CLIP, PMID 23313552 (3):
B4GALT1, TBC1D13, OSCAR

Weak evidence from HITS-CLIP, PMID 23824327 (11):
PLEKHA2, ELAVL3, BRMS1L, GOSR2, NAA15, CD3D, ZYG11B, ZKSCAN3, ADAMTS13, PDF, ARL4C

Weak evidence from HITS-CLIP, PMID 27418678 (1):
- PCNP (PEST proteolytic signal containing nuclear protein)

Weak evidence from PAR-CLIP, PMID 22012620 (5):
- ARHGAP42 (Rho GTPase activating protein 42)
- S100A2 (S100 calcium binding protein A2)
- SLC12A7 (solute carrier family 12 member 7)
- TMEM86A (transmembrane protein 86A)
- ZDHHC15 (zDHHC palmitoyltransferase 15)

Weak evidence from PAR-CLIP, PMID 23446348 (1):
- VPS37B (VPS37B subunit of ESCRT-I)

Weak evidence from PAR-CLIP, PMID 23592263 (6):
- COPS7B (COP9 signalosome subunit 7B)
- MTFMT (mitochondrial methionyl-tRNA formyltransferase)
- PPP6R1 (protein phosphatase 6 regulatory subunit 1)
- SOX12 (SRY-box transcription factor 12)
- SP2 (Sp2 transcription factor)
- SUMF2 (sulfatase modifying factor 2)

Weak evidence from PAR-CLIP, PMID 23708386 (1):
VPS51

Weak evidence from PAR-CLIP, PMID 24398324 (1):
- NPHP3 (nephrocystin 3)

Weak evidence from PAR-CLIP, PMID 26701625 (7):
- ZCCHC3 (zinc finger CCHC-type containing 3)
- SLC7A5 (solute carrier family 7 member 5)
- RTL10 (retrotransposon Gag like 10)
- TRMU (tRNA mitochondrial 2-thiouridylase)
- RNF40 (ring finger protein 40)
- FBRS (fibrosin)
- KLHDC10 (kelch domain containing 10)

Weak evidence from PAR-CLIP, PMID 27292025 (3):
- NUDT19 (nudix hydrolase 19)
- REEP4 (receptor accessory protein 4)
- FOXK1 (forkhead box K1)
